SynGO synapse annotation of Cpeb1
GO-CAM causal activity model. Organism: Mus musculus.
Rationale: Fig.3: "CPEB-1 regulates c-Jun RNA translation" Fig.4: "Analysis of GH-induced LTP" - " Bath application of recombinant human GH (22 ng/ml) onto slices elicits LTP in wild-type and CPEB-1 KO mice. Note that, at 90-120 min, the amplitude of the LTP in KO animals is 55% of that in the wild-type animals (n = 5 each for wild type and KO).". Experimental description: - "CPEB-1 KO mice (Tay and Richter, 2001) ..."

Annotated activities:
1. activity of Cpeb1 [chromatin immunoprecipitation-chip, field potential recording, knockout: PMID 18716208]
   part of: regulation of translation at synapse, modulating synaptic transmission (occurs in glutamatergic synapse (part of hippocampal formation)) [PMID 18716208]

Gene products: Cpeb1